increase oxidation of the di-copper moiety of the hemocyanin active site
Key event 2073, AOP-Wiki

Level of organisation: Molecular
Upstream events: Increase in reactive oxygen and nitrogen species (RONS)
Downstream events: Decreased, oxygen binding capacity by hemocyanin; Cognitive, sensed as hypoxic/low oxygen environment

Part of:
- Energy deposition from internalized Ra-226 decay lower oxygen binding capacity of hemocyanin (AOP 473, as key event)